Pathway figure: Targets in T-ALL: PI3K/AKT/mTOR, cyclin D3:CDK4/6, BRD4/MYC
Paper: New Approaches to Target T-ALL. Giovanni Roti, et al. Front Oncol. 2014;4:170. PMC4085879, F2
Automatic matches of the figure's words to Homo sapiens gene names (unchecked): BRD4, CDK6, CDK4, PDK1, PTEN, MTOR
Automatic matches of the figure's words to Mus musculus gene names (unchecked): Brd4, Cdk6, Cdk4, Pdk1, Pten, Mtor

Caption: Potential targets in T-ALL: PI3K/AKT/mTOR, cyclin D3:CDK4/6, BRD4/MYC. (A) BET bromodomain inhibitors displace BET bromodomain, such as BRD4, from chromatin by competitively binding to the acetyl lysine recognition pocket and lead to the repression of BRD4 transcriptional targets. (B) CDK4/6 inhibitors specifically inhibit CDK4 and 6, thereby inhibiting retinoblastoma (Rb) protein phosphorylation in early G1. Inhibition of Rb phosphorylation prevents CDK-mediated G1-S-phase transition, thereby arresting the cell cycle in the G1 phase, suppressing DNA synthesis, and inhibiting cancer cell growth. (C) PI3K catalyzes phosphorylation of the D3 position on phosphoinositide to generate the second messenger phosphatidylinositol-3,4-5 trisphosphate (PIP3) from phosphatidylinositol-3,4 bisphosphate (PIP2). PIP3 binds to the pleckstrin homology (PH) domains of the 3′ phosphoinositide-dependant kinase (PDK-1) and AKT causing both proteins to translocate to the cell membrane where they are subsequently activated. AKT activation stimulates metabolism, cell-cycle progression, survival and migration through phosphorylation of many physiological substrates, including mTOR. The tumor suppressor PTEN inhibits PI3K signaling by the dephosphorylation of PIP3. AKT can activate mTOR directly by phosphorylation at S2448 or indirectly by inhibition of the tuberous sclerosis complex TSC2. Potential inhibitors of the above described pathway are indicated in red.
